TAS1R2: pathway-derived functional interactions
Reactome functional interaction network. Organism: Homo sapiens.

- TAS1R2 is functionally linked, without direction, to [same complex, shared input] GNAI1, GNAI2, GNAI3, GNAT3, GNB1, GNG2.
- TAS1R2 is functionally linked, without direction, to [same complex] GNB3, GNG13, TAS1R3.
- TAS1R2 is inhibited by (-) [inhibition] GPSM1, GPSM3.